hanpo-GEM: Reactions with no subsystem (part 3 of 8)
Organism: Ogataea polymorpha
1245 reactions and 360 genes.

reaction | equation | compartment | EC | gene rule | PMID
t_0500: 1-phosphatidyl-1D-myo-inositol 4-phosphate (1-18:0, 2-18:2) transport, cell envelope-endoplasmic reticulum membrane | 1-phosphatidyl-1D-myo-inositol 4-phosphate (1-18:0, 2-18:2) [cell envelope] ⇌ 1-phosphatidyl-1D-myo-inositol 4-phosphate (1-18:0, 2-18:2) [endoplasmic reticulum membrane] | several | - | - | -
t_0332: PI 4-P phosphatase (1-18:0, 2-18:2), endoplasmic reticulum membrane | 1-phosphatidyl-1D-myo-inositol 4-phosphate (1-18:0, 2-18:2) + H2O → 1-phosphatidyl-1D-myo-inositol (1-18:0, 2-18:2) + phosphate | endoplasmic reticulum membrane | - | Hanpo2_82309 | -
t_0434: 1-phosphatidyl-1D-myo-inositol (1-18:0, 2-18:2) transport, ER membrane-Golgi membrane | 1-phosphatidyl-1D-myo-inositol (1-18:0, 2-18:2) [endoplasmic reticulum membrane] ⇌ 1-phosphatidyl-1D-myo-inositol (1-18:0, 2-18:2) [Golgi membrane] | several | - | - | -
t_0440: 1-phosphatidyl-1D-myo-inositol (1-18:0, 2-18:2) transport, ER membrane-nucleus | 1-phosphatidyl-1D-myo-inositol (1-18:0, 2-18:2) [endoplasmic reticulum membrane] ⇌ 1-phosphatidyl-1D-myo-inositol (1-18:0, 2-18:2) [nucleus] | several | - | - | -
t_0248: phosphatidylinositol 4-kinase (1-18:0, 2-18:2), nucleus | 1-phosphatidyl-1D-myo-inositol (1-18:0, 2-18:2) + ATP → 1-phosphatidyl-1D-myo-inositol 4-phosphate (1-18:0, 2-18:2) + ADP + H+ | nucleus | - | Hanpo2_15090 | -
t_0314: PI 4-P 5-kinase (1-18:0, 2-18:2), nucleus | 1-phosphatidyl-1D-myo-inositol 4-phosphate (1-18:0, 2-18:2) + ATP → 1-phosphatidyl-1D-myo-inositol 4,5-bisphosphate (1-18:0, 2-18:2) + ADP + H+ | nucleus | - | Hanpo2_45305 | -
t_0488: 1-phosphatidyl-1D-myo-inositol 4,5-bisphosphate (1-18:0, 2-18:2) transport, cytoplasm-nucleus | 1-phosphatidyl-1D-myo-inositol 4,5-bisphosphate (1-18:0, 2-18:2) [cytoplasm] ⇌ 1-phosphatidyl-1D-myo-inositol 4,5-bisphosphate (1-18:0, 2-18:2) [nucleus] | several | - | - | -
t_0446: 1-phosphatidyl-1D-myo-inositol (1-18:0, 2-18:2) transport, ER membrane-vacuolar membrane | 1-phosphatidyl-1D-myo-inositol (1-18:0, 2-18:2) [endoplasmic reticulum membrane] ⇌ 1-phosphatidyl-1D-myo-inositol (1-18:0, 2-18:2) [vacuolar membrane] | several | - | - | -
t_0242: phosphatidylinositol 4-kinase (1-18:0, 2-18:2), vacuolar membrane | 1-phosphatidyl-1D-myo-inositol (1-18:0, 2-18:2) + ATP → 1-phosphatidyl-1D-myo-inositol 4-phosphate (1-18:0, 2-18:2) + H+ + ADP | vacuolar membrane | - | Hanpo2_13110 | -
t_0659: 1-phosphatidyl-1D-myo-inositol (1-18:0, 2-18:2) [endoplasmic reticulum membrane] SLIME rxn | 1-phosphatidyl-1D-myo-inositol (1-18:0, 2-18:2) [endoplasmic reticulum membrane] → 0.28044 C18:2 chain [cytoplasm] + 0.8631 1-phosphatidyl-1D-myo-inositol backbone [cytoplasm] + 0.28448 C18:0 chain [cytoplasm] | several | - | - | -
t_0476: 1-phosphatidyl-1D-myo-inositol 4,5-bisphosphate (1-18:0, 2-18:2) transport, cytoplasm-cell envelope | 1-phosphatidyl-1D-myo-inositol 4,5-bisphosphate (1-18:0, 2-18:2) [cytoplasm] ⇌ 1-phosphatidyl-1D-myo-inositol 4,5-bisphosphate (1-18:0, 2-18:2) [cell envelope] | several | - | - | -
t_0351: PI synthase (1-18:1, 2-18:1), endoplasmic reticulum membrane | CDP-diacylglycerol (1-18:1, 2-18:1) + myo-inositol → H+ + CMP + 1-phosphatidyl-1D-myo-inositol (1-18:1, 2-18:1) | endoplasmic reticulum membrane | - | Hanpo2_80878 | -
r_3812: 1-phosphatidyl-1D-myo-inositol (1-18:1, 2-18:1) transport, ER membrane-Golgi membrane | 1-phosphatidyl-1D-myo-inositol (1-18:1, 2-18:1) [endoplasmic reticulum membrane] ⇌ 1-phosphatidyl-1D-myo-inositol (1-18:1, 2-18:1) [Golgi membrane] | several | - | - | -
r_3435: IPC synthase (PI (1-18:1, 2-18:1) ceramide-1 (C24)) | ceramide-1 (C24) [Golgi] + 1-phosphatidyl-1D-myo-inositol (1-18:1, 2-18:1) [Golgi membrane] → inositol-P-ceramide A (C24) [Golgi] + diglyceride (1-18:1, 2-18:1) [Golgi membrane] | several | 2.-.-.- | Hanpo2_16688 and (Hanpo2_16414 or Hanpo2_16571 or Hanpo2_41957) | 18296751, 9092515
r_3443: IPC synthase (PI (1-18:1, 2-18:1) ceramide-1 (C26)) | ceramide-1 (C26) [Golgi] + 1-phosphatidyl-1D-myo-inositol (1-18:1, 2-18:1) [Golgi membrane] → inositol-P-ceramide A (C26) [Golgi] + diglyceride (1-18:1, 2-18:1) [Golgi membrane] | several | 2.-.-.- | Hanpo2_16688 and (Hanpo2_16414 or Hanpo2_16571 or Hanpo2_41957) | 18296751, 9092515
r_3451: IPC synthase (PI (1-18:1, 2-18:1) ceramide-2' (C24)) | ceramide-2' (C24) [Golgi] + 1-phosphatidyl-1D-myo-inositol (1-18:1, 2-18:1) [Golgi membrane] → inositol-P-ceramide B' (C24) [Golgi] + diglyceride (1-18:1, 2-18:1) [Golgi membrane] | several | 2.-.-.- | Hanpo2_16688 and (Hanpo2_16414 or Hanpo2_16571 or Hanpo2_41957) | 18296751, 9092515
r_3459: IPC synthase (PI (1-18:1, 2-18:1) ceramide-2' (C26)) | ceramide-2' (C26) [Golgi] + 1-phosphatidyl-1D-myo-inositol (1-18:1, 2-18:1) [Golgi membrane] → inositol-P-ceramide B' (C26) [Golgi] + diglyceride (1-18:1, 2-18:1) [Golgi membrane] | several | 2.-.-.- | Hanpo2_16688 and (Hanpo2_16414 or Hanpo2_16571 or Hanpo2_41957) | 18296751, 9092515
r_3467: IPC synthase (PI (1-18:1, 2-18:1) ceramide-2 (C24)) | ceramide-2 (C24) [Golgi] + 1-phosphatidyl-1D-myo-inositol (1-18:1, 2-18:1) [Golgi membrane] → inositol-P-ceramide B (C24) [Golgi] + diglyceride (1-18:1, 2-18:1) [Golgi membrane] | several | 2.-.-.- | Hanpo2_16688 and (Hanpo2_16414 or Hanpo2_16571 or Hanpo2_41957) | 18296751, 9092515
r_3475: IPC synthase (PI (1-18:1, 2-18:1) ceramide-2 (C26)) | ceramide-2 (C26) [Golgi] + 1-phosphatidyl-1D-myo-inositol (1-18:1, 2-18:1) [Golgi membrane] → inositol-P-ceramide B (C26) [Golgi] + diglyceride (1-18:1, 2-18:1) [Golgi membrane] | several | 2.-.-.- | Hanpo2_16688 and (Hanpo2_16414 or Hanpo2_16571 or Hanpo2_41957) | 18296751, 9092515
r_3483: IPC synthase (PI (1-18:1, 2-18:1) ceramide-3 (C24)) | ceramide-3 (C24) [Golgi] + 1-phosphatidyl-1D-myo-inositol (1-18:1, 2-18:1) [Golgi membrane] → inositol-P-ceramide C (C24) [Golgi] + diglyceride (1-18:1, 2-18:1) [Golgi membrane] | several | 2.-.-.- | Hanpo2_16688 and (Hanpo2_16414 or Hanpo2_16571 or Hanpo2_41957) | 18296751, 9092515
r_3491: IPC synthase (PI (1-18:1, 2-18:1) ceramide-3 (C26)) | ceramide-3 (C26) [Golgi] + 1-phosphatidyl-1D-myo-inositol (1-18:1, 2-18:1) [Golgi membrane] → inositol-P-ceramide C (C26) [Golgi] + diglyceride (1-18:1, 2-18:1) [Golgi membrane] | several | 2.-.-.- | Hanpo2_16688 and (Hanpo2_16414 or Hanpo2_16571 or Hanpo2_41957) | 18296751, 9092515
r_3499: IPC synthase (PI (1-18:1, 2-18:1) ceramide-4 (C24)) | ceramide-4 (C24) [Golgi] + 1-phosphatidyl-1D-myo-inositol (1-18:1, 2-18:1) [Golgi membrane] → inositol-P-ceramide D (C24) [Golgi] + diglyceride (1-18:1, 2-18:1) [Golgi membrane] | several | 2.-.-.- | Hanpo2_16688 and (Hanpo2_16414 or Hanpo2_16571 or Hanpo2_41957) | 18296751, 9092515
r_3507: IPC synthase (PI (1-18:1, 2-18:1) ceramide-4 (C26)) | ceramide-4 (C26) [Golgi] + 1-phosphatidyl-1D-myo-inositol (1-18:1, 2-18:1) [Golgi membrane] → inositol-P-ceramide D (C26) [Golgi] + diglyceride (1-18:1, 2-18:1) [Golgi membrane] | several | 2.-.-.- | Hanpo2_16688 and (Hanpo2_16414 or Hanpo2_16571 or Hanpo2_41957) | 18296751, 9092515
r_3844: 1-phosphatidyl-1D-myo-inositol (1-18:1, 2-18:1) transport, ER membrane-vacuolar membrane | 1-phosphatidyl-1D-myo-inositol (1-18:1, 2-18:1) [endoplasmic reticulum membrane] ⇌ 1-phosphatidyl-1D-myo-inositol (1-18:1, 2-18:1) [vacuolar membrane] | several | - | - | -
r_2835: phosphatidylinositol 4-kinase (1-18:1, 2-18:1), vacuolar membrane | ATP + 1-phosphatidyl-1D-myo-inositol (1-18:1, 2-18:1) → H+ + ADP + 1-phosphatidyl-1D-myo-inositol 4-phosphate (1-18:1, 2-18:1) | vacuolar membrane | - | Hanpo2_13110 | -
r_3876: 1-phosphatidyl-1D-myo-inositol (1-18:1, 2-18:1) transport, ER membrane-cell envelope | 1-phosphatidyl-1D-myo-inositol (1-18:1, 2-18:1) [endoplasmic reticulum membrane] ⇌ 1-phosphatidyl-1D-myo-inositol (1-18:1, 2-18:1) [cell envelope] | several | - | - | -
r_2827: phosphatidylinositol 4-kinase (1-18:1, 2-18:1), cell envelope | ATP + 1-phosphatidyl-1D-myo-inositol (1-18:1, 2-18:1) → H+ + ADP + 1-phosphatidyl-1D-myo-inositol 4-phosphate (1-18:1, 2-18:1) | cell envelope | - | Hanpo2_13110 or Hanpo2_17481 | -
r_2875: PI 4-P 5-kinase (1-18:1, 2-18:1), cell envelope | ATP + 1-phosphatidyl-1D-myo-inositol 4-phosphate (1-18:1, 2-18:1) → H+ + ADP + 1-phosphatidyl-1D-myo-inositol 4,5-bisphosphate (1-18:1, 2-18:1) | cell envelope | - | - | -
r_3199: PI 4,5-P2 phosphatase (1-18:1, 2-18:1), cell envelope | 1-phosphatidyl-1D-myo-inositol 4,5-bisphosphate (1-18:1, 2-18:1) + H2O → 1-phosphatidyl-1D-myo-inositol 4-phosphate (1-18:1, 2-18:1) + phosphate | cell envelope | - | Hanpo2_17384 or Hanpo2_92152 | -
r_3151: PI 4-P phosphatase (1-18:1, 2-18:1), cell envelope | 1-phosphatidyl-1D-myo-inositol 4-phosphate (1-18:1, 2-18:1) + H2O → 1-phosphatidyl-1D-myo-inositol (1-18:1, 2-18:1) + phosphate | cell envelope | - | Hanpo2_92152 | -
r_3077: PI phospholipase B (1-18:1, 2-18:1), cell envelope | 1-phosphatidyl-1D-myo-inositol (1-18:1, 2-18:1) + H2O → H+ + oleate + 1-acylglycerophosphoinositol (18:1) | cell envelope | - | Hanpo2_15456 | -
r_3081: LPI phospholipase B (18:1), cell envelope | H2O + 1-acylglycerophosphoinositol (18:1) → sn-glycero-3-phosphoinositol + H+ + oleate | cell envelope | - | Hanpo2_15456 | -
r_3631: 1-phosphatidyl-1D-myo-inositol 4-phosphate (1-18:1, 2-18:1) transport, cell envelope-cytoplasm | 1-phosphatidyl-1D-myo-inositol 4-phosphate (1-18:1, 2-18:1) [cell envelope] ⇌ 1-phosphatidyl-1D-myo-inositol 4-phosphate (1-18:1, 2-18:1) [cytoplasm] | several | - | - | -
t_0501: 1-phosphatidyl-1D-myo-inositol 4-phosphate (1-18:1, 2-18:1) transport, cell envelope-endoplasmic reticulum membrane | 1-phosphatidyl-1D-myo-inositol 4-phosphate (1-18:1, 2-18:1) [cell envelope] ⇌ 1-phosphatidyl-1D-myo-inositol 4-phosphate (1-18:1, 2-18:1) [endoplasmic reticulum membrane] | several | - | - | -
t_0333: PI 4-P phosphatase (1-18:1, 2-18:1), endoplasmic reticulum membrane | H2O + 1-phosphatidyl-1D-myo-inositol 4-phosphate (1-18:1, 2-18:1) → phosphate + 1-phosphatidyl-1D-myo-inositol (1-18:1, 2-18:1) | endoplasmic reticulum membrane | - | Hanpo2_82309 | -
r_3936: 1-phosphatidyl-1D-myo-inositol (1-18:1, 2-18:1) transport, ER membrane-nucleus | 1-phosphatidyl-1D-myo-inositol (1-18:1, 2-18:1) [endoplasmic reticulum membrane] ⇌ 1-phosphatidyl-1D-myo-inositol (1-18:1, 2-18:1) [nucleus] | several | - | - | -
r_2851: phosphatidylinositol 4-kinase (1-18:1, 2-18:1), nucleus | ATP + 1-phosphatidyl-1D-myo-inositol (1-18:1, 2-18:1) → ADP + H+ + 1-phosphatidyl-1D-myo-inositol 4-phosphate (1-18:1, 2-18:1) | nucleus | - | Hanpo2_15090 | -
r_2867: PI 4-P 5-kinase (1-18:1, 2-18:1), nucleus | ATP + 1-phosphatidyl-1D-myo-inositol 4-phosphate (1-18:1, 2-18:1) → ADP + H+ + 1-phosphatidyl-1D-myo-inositol 4,5-bisphosphate (1-18:1, 2-18:1) | nucleus | - | Hanpo2_45305 | -
t_0489: 1-phosphatidyl-1D-myo-inositol 4,5-bisphosphate (1-18:1, 2-18:1) transport, cytoplasm-nucleus | 1-phosphatidyl-1D-myo-inositol 4,5-bisphosphate (1-18:1, 2-18:1) [cytoplasm] ⇌ 1-phosphatidyl-1D-myo-inositol 4,5-bisphosphate (1-18:1, 2-18:1) [nucleus] | several | - | - | -
t_0423: 1-phosphatidyl-1D-myo-inositol (1-18:1, 2-18:1) transport, ER membrane-cytoplasm | 1-phosphatidyl-1D-myo-inositol (1-18:1, 2-18:1) [endoplasmic reticulum membrane] ⇌ 1-phosphatidyl-1D-myo-inositol (1-18:1, 2-18:1) [cytoplasm] | several | - | - | -
t_0660: 1-phosphatidyl-1D-myo-inositol (1-18:1, 2-18:1) [endoplasmic reticulum membrane] SLIME rxn | 1-phosphatidyl-1D-myo-inositol (1-18:1, 2-18:1) [endoplasmic reticulum membrane] → 0.8631 1-phosphatidyl-1D-myo-inositol backbone [cytoplasm] + 0.56492 C18:1 chain [cytoplasm] | several | - | - | -
t_0477: 1-phosphatidyl-1D-myo-inositol 4,5-bisphosphate (1-18:1, 2-18:1) transport, cytoplasm-cell envelope | 1-phosphatidyl-1D-myo-inositol 4,5-bisphosphate (1-18:1, 2-18:1) [cytoplasm] ⇌ 1-phosphatidyl-1D-myo-inositol 4,5-bisphosphate (1-18:1, 2-18:1) [cell envelope] | several | - | - | -
t_0352: PI synthase (1-18:1, 2-18:2), endoplasmic reticulum membrane | CDP-diacylglycerol (1-18:1, 2-18:2) + myo-inositol → 1-phosphatidyl-1D-myo-inositol (1-18:1, 2-18:2) + H+ + CMP | endoplasmic reticulum membrane | - | Hanpo2_80878 | -
t_0424: 1-phosphatidyl-1D-myo-inositol (1-18:1, 2-18:2) transport, ER membrane-cytoplasm | 1-phosphatidyl-1D-myo-inositol (1-18:1, 2-18:2) [endoplasmic reticulum membrane] ⇌ 1-phosphatidyl-1D-myo-inositol (1-18:1, 2-18:2) [cytoplasm] | several | - | - | -
t_0430: 1-phosphatidyl-1D-myo-inositol (1-18:1, 2-18:2) transport, ER membrane-cell envelope | 1-phosphatidyl-1D-myo-inositol (1-18:1, 2-18:2) [endoplasmic reticulum membrane] ⇌ 1-phosphatidyl-1D-myo-inositol (1-18:1, 2-18:2) [cell envelope] | several | - | - | -
t_0238: phosphatidylinositol 4-kinase (1-18:1, 2-18:2), cell envelope | 1-phosphatidyl-1D-myo-inositol (1-18:1, 2-18:2) + ATP → 1-phosphatidyl-1D-myo-inositol 4-phosphate (1-18:1, 2-18:2) + H+ + ADP | cell envelope | - | Hanpo2_13110 or Hanpo2_17481 | -
t_0322: PI 4-P 5-kinase (1-18:1, 2-18:2), cell envelope | 1-phosphatidyl-1D-myo-inositol 4-phosphate (1-18:1, 2-18:2) + ATP → 1-phosphatidyl-1D-myo-inositol 4,5-bisphosphate (1-18:1, 2-18:2) + H+ + ADP | cell envelope | - | - | -
t_0310: PI 4,5-P2 phosphatase (1-18:1, 2-18:2), cell envelope | 1-phosphatidyl-1D-myo-inositol 4,5-bisphosphate (1-18:1, 2-18:2) + H2O → 1-phosphatidyl-1D-myo-inositol 4-phosphate (1-18:1, 2-18:2) + phosphate | cell envelope | - | Hanpo2_17384 or Hanpo2_92152 | -
t_0328: PI 4-P phosphatase (1-18:1, 2-18:2), cell envelope | 1-phosphatidyl-1D-myo-inositol 4-phosphate (1-18:1, 2-18:2) + H2O → 1-phosphatidyl-1D-myo-inositol (1-18:1, 2-18:2) + phosphate | cell envelope | - | Hanpo2_92152 | -
t_0346: PI phospholipase B (1-18:1, 2-18:2), cell envelope | 1-phosphatidyl-1D-myo-inositol (1-18:1, 2-18:2) + H2O → linoleate + H+ + 1-acylglycerophosphoinositol (18:1) | cell envelope | - | Hanpo2_15456 | -
t_0496: 1-phosphatidyl-1D-myo-inositol 4-phosphate (1-18:1, 2-18:2) transport, cell envelope-cytoplasm | 1-phosphatidyl-1D-myo-inositol 4-phosphate (1-18:1, 2-18:2) [cell envelope] ⇌ 1-phosphatidyl-1D-myo-inositol 4-phosphate (1-18:1, 2-18:2) [cytoplasm] | several | - | - | -
t_0502: 1-phosphatidyl-1D-myo-inositol 4-phosphate (1-18:1, 2-18:2) transport, cell envelope-endoplasmic reticulum membrane | 1-phosphatidyl-1D-myo-inositol 4-phosphate (1-18:1, 2-18:2) [cell envelope] ⇌ 1-phosphatidyl-1D-myo-inositol 4-phosphate (1-18:1, 2-18:2) [endoplasmic reticulum membrane] | several | - | - | -
t_0334: PI 4-P phosphatase (1-18:1, 2-18:2), endoplasmic reticulum membrane | 1-phosphatidyl-1D-myo-inositol 4-phosphate (1-18:1, 2-18:2) + H2O → 1-phosphatidyl-1D-myo-inositol (1-18:1, 2-18:2) + phosphate | endoplasmic reticulum membrane | - | Hanpo2_82309 | -
t_0436: 1-phosphatidyl-1D-myo-inositol (1-18:1, 2-18:2) transport, ER membrane-Golgi membrane | 1-phosphatidyl-1D-myo-inositol (1-18:1, 2-18:2) [endoplasmic reticulum membrane] ⇌ 1-phosphatidyl-1D-myo-inositol (1-18:1, 2-18:2) [Golgi membrane] | several | - | - | -
t_0442: 1-phosphatidyl-1D-myo-inositol (1-18:1, 2-18:2) transport, ER membrane-nucleus | 1-phosphatidyl-1D-myo-inositol (1-18:1, 2-18:2) [endoplasmic reticulum membrane] ⇌ 1-phosphatidyl-1D-myo-inositol (1-18:1, 2-18:2) [nucleus] | several | - | - | -
t_0250: phosphatidylinositol 4-kinase (1-18:1, 2-18:2), nucleus | 1-phosphatidyl-1D-myo-inositol (1-18:1, 2-18:2) + ATP → 1-phosphatidyl-1D-myo-inositol 4-phosphate (1-18:1, 2-18:2) + ADP + H+ | nucleus | - | Hanpo2_15090 | -
t_0316: PI 4-P 5-kinase (1-18:1, 2-18:2), nucleus | 1-phosphatidyl-1D-myo-inositol 4-phosphate (1-18:1, 2-18:2) + ATP → 1-phosphatidyl-1D-myo-inositol 4,5-bisphosphate (1-18:1, 2-18:2) + ADP + H+ | nucleus | - | Hanpo2_45305 | -
t_0490: 1-phosphatidyl-1D-myo-inositol 4,5-bisphosphate (1-18:1, 2-18:2) transport, cytoplasm-nucleus | 1-phosphatidyl-1D-myo-inositol 4,5-bisphosphate (1-18:1, 2-18:2) [cytoplasm] ⇌ 1-phosphatidyl-1D-myo-inositol 4,5-bisphosphate (1-18:1, 2-18:2) [nucleus] | several | - | - | -
t_0448: 1-phosphatidyl-1D-myo-inositol (1-18:1, 2-18:2) transport, ER membrane-vacuolar membrane | 1-phosphatidyl-1D-myo-inositol (1-18:1, 2-18:2) [endoplasmic reticulum membrane] ⇌ 1-phosphatidyl-1D-myo-inositol (1-18:1, 2-18:2) [vacuolar membrane] | several | - | - | -
t_0244: phosphatidylinositol 4-kinase (1-18:1, 2-18:2), vacuolar membrane | 1-phosphatidyl-1D-myo-inositol (1-18:1, 2-18:2) + ATP → 1-phosphatidyl-1D-myo-inositol 4-phosphate (1-18:1, 2-18:2) + H+ + ADP | vacuolar membrane | - | Hanpo2_13110 | -
t_0661: 1-phosphatidyl-1D-myo-inositol (1-18:1, 2-18:2) [endoplasmic reticulum membrane] SLIME rxn | 1-phosphatidyl-1D-myo-inositol (1-18:1, 2-18:2) [endoplasmic reticulum membrane] → 0.28044 C18:2 chain [cytoplasm] + 0.86108 1-phosphatidyl-1D-myo-inositol backbone [cytoplasm] + 0.28246 C18:1 chain [cytoplasm] | several | - | - | -
t_0478: 1-phosphatidyl-1D-myo-inositol 4,5-bisphosphate (1-18:1, 2-18:2) transport, cytoplasm-cell envelope | 1-phosphatidyl-1D-myo-inositol 4,5-bisphosphate (1-18:1, 2-18:2) [cytoplasm] ⇌ 1-phosphatidyl-1D-myo-inositol 4,5-bisphosphate (1-18:1, 2-18:2) [cell envelope] | several | - | - | -
r_1178: iron (II) transport | iron(2+) [extracellular] → iron(2+) [cytoplasm] | several | - | Hanpo2_15916 or Hanpo2_16072 | 9115232
r_1179: iron (II) transport | iron(2+) [cytoplasm] → iron(2+) [mitochondrion] | several | - | - | 9660806
r_4275: Fe(II):NADP+ oxidoreductase | NADPH [cytoplasm] + 2 iron(3+) [extracellular] ⇌ H+ [cytoplasm] + 2 iron(2+) [cytoplasm] + NADP(+) [cytoplasm] | several | 1.16.1.7 | Hanpo2_16098 | -
r_0321: D-arabinose 1-dehydrogenase (NADP) | D-arabinose + NADP(+) → D-arabinono-1,4-lactone + H+ + NADPH | cytoplasm | 1.1.1.117 | Hanpo2_15351 or Hanpo2_15489 or Hanpo2_16387 or Hanpo2_81143 or Hanpo2_99946 | -
r_4158: NADPH2:quinone oxidoreductase | H+ + NADPH + 2 quinone ⇌ NADP(+) + 2 1,4-benzosemiquinone | cytoplasm | 1.6.5.5 | Hanpo2_100622 | -
r_4198: Benzil reductase ((S)-benzoin forming) IRC24 (EC 1.1.1.320) (Increased recombination centers protein 24) | NADP(+) + (S)-benzoin ⇌ H+ + NADPH + benzil | cytoplasm | 1.1.1.320 | Hanpo2_82146 | -
r_4330: Pyridoxine:NADP+ 4-oxidoreductase | NADP(+) + pyridoxine ⇌ H+ + NADPH + pyridoxal | cytoplasm | 1.1.1.65 | Hanpo2_16967 or Hanpo2_51028 | -
r_2025: pyridoxal kinase | ATP + pyridoxal → ADP + H+ + pyridoxal 5'-phosphate | cytoplasm | - | Hanpo2_17110 or Hanpo2_49434 | -
r_4211: D-ribose 5-phosphate,D-glyceraldehyde 3-phosphate pyridoxal 5-phosphate-lyase (glutamine-hydrolyzing) | glyceraldehyde 3-phosphate + L-glutamine + aldehydo-D-ribose 5-phosphate ⇌ H+ + 3 H2O + L-glutamate + phosphate + pyridoxal 5'-phosphate | cytoplasm | 4.3.3.6, 3.5.1.2 | Hanpo2_16197 | -
r_0026: 2-keto-4-methylthiobutyrate transamination | 4-methylthio-2-oxobutanoate + L-glutamate → 2-oxoglutarate + L-methionine | cytoplasm | - | Hanpo2_15169 or Hanpo2_17449 or Hanpo2_98096 | 14506228
r_1029: taurine dioxygenase | 2-oxoglutarate + oxygen + taurine → aminoacetaldehyde + CO2 + H+ + succinate + sulphite | cytoplasm | 1.14.11.- | Hanpo2_50349 or Hanpo2_51566 or Hanpo2_6557 or Hanpo2_94540 or OLD_rhto_RHTO_03416 | 10482536
r_0455: soluble fumarate reductase | FADH2 + fumarate ⇌ FAD + succinate | cytoplasm | 1.3.1.6 | OLD_rhto_RHTO_01560 | -
r_1000: fumarate reductase (FMN) | FMNH2 + fumarate ⇌ FMN + succinate | cytoplasm | 1.3.1.6 | OLD_rhto_RHTO_01560 | -
r_4216: riboflavin-5-phosphate phosphohydrolase | FMN + H2O ⇌ phosphate + riboflavin | cytoplasm | 3.1.3.2 | Hanpo2_75774 or Hanpo2_76934 | -
r_1264: succinate transport | phosphate [mitochondrion] + succinate [cytoplasm] → phosphate [cytoplasm] + succinate [mitochondrion] | several | - | Hanpo2_16239 or OLD_rhto_RHTO_03015 | -
r_1265: succinate-fumarate transport | fumarate [mitochondrion] + succinate [cytoplasm] → fumarate [cytoplasm] + succinate [mitochondrion] | several | - | Hanpo2_7720 | 9395087
r_4274: O-Succinyl-L-homoserine succinate-lyase (deaminating; 2-oxobutanoate-forming) | H2O + O-succinyl-L-homoserine ⇌ 2-oxobutanoate + ammonium + H+ + succinate | cytoplasm | 2.5.1.48 | Hanpo2_15783 | -
r_1585: 2-oxobutanoate transporter | 2-oxobutanoate [cytoplasm] ⇌ 2-oxobutanoate [mitochondrion] | several | - | - | -
r_4484: O4-succinyl-L-homoserine:hydrogen sulfide S-(3-amino-3-carboxypropyl)transferase; O-succinyl-L-homoserine succinate-lyase (adding hydrogen sulfide) | hydrogen sulfide + O-succinyl-L-homoserine ⇌ L-homocysteine + succinate | cytoplasm | 2.5.1.-, 2.5.1.48 | Hanpo2_15783 | -
r_1099: 2-oxoadipate and 2-oxoglutarate transport | 2-oxoadipic acid [mitochondrion] + 2-oxoglutarate [cytoplasm] ⇌ 2-oxoadipic acid [cytoplasm] + 2-oxoglutarate [mitochondrion] | several | - | Hanpo2_15517 | 16844075, 11013234
r_1112: AKG transporter, mitochonrial | 2-oxoglutarate [cytoplasm] + citrate [mitochondrion] ⇌ 2-oxoglutarate [mitochondrion] + citrate [cytoplasm] | several | - | Hanpo2_16506 | 20371607
r_2132: oxoglutarate/malate exchange | (S)-malate [cytoplasm] + 2-oxoglutarate [mitochondrion] → (S)-malate [mitochondrion] + 2-oxoglutarate [cytoplasm] | several | - | Hanpo2_15517 | 16844075
r_1126: citrate transport | (S)-malate [mitochondrion] + citrate [cytoplasm] ⇌ (S)-malate [cytoplasm] + citrate [mitochondrion] | several | - | Hanpo2_99703 | -
r_1226: malate transport | (S)-malate [cytoplasm] + phosphate [mitochondrion] → (S)-malate [mitochondrion] + phosphate [cytoplasm] | several | - | Hanpo2_16239 or OLD_rhto_RHTO_03015 | -
r_1127: citrate transport | citrate [cytoplasm] + phosphoenolpyruvate [mitochondrion] ⇌ citrate [mitochondrion] + phosphoenolpyruvate [cytoplasm] | several | - | Hanpo2_99703 | -
r_1128: citrate transport | citrate [cytoplasm] + isocitrate [mitochondrion] ⇌ citrate [mitochondrion] + isocitrate [cytoplasm] | several | - | Hanpo2_99703 | -
r_4262: citrate hydroxymutase | citrate ⇌ isocitrate | mitochondrion | 4.2.1.- | Hanpo2_17490 or Hanpo2_86856 | -
r_4226: L-Alanine:2-oxoglutarate aminotransferase | 2-oxoglutarate + L-alanine ⇌ L-glutamate + pyruvate | cytoplasm | 2.6.1.2 | Hanpo2_13274 | -
r_1118: aspartate-glutamate transporter | L-aspartate [mitochondrion] + L-glutamate [cytoplasm] → L-aspartate [cytoplasm] + L-glutamate [mitochondrion] | several | - | Hanpo2_8492 | 14622413
r_1190: L-aspartate transport | H+ [extracellular] + L-aspartate [extracellular] ⇌ H+ [cytoplasm] + L-aspartate [cytoplasm] | several | - | Hanpo2_13497 or Hanpo2_15509 or Hanpo2_15786 or Hanpo2_15788 or Hanpo2_15856 or Hanpo2_16486 or Hanpo2_17139 or Hanpo2_17140 or Hanpo2_17159 or Hanpo2_17305 or Hanpo2_52178 or Hanpo2_81921 or Hanpo2_98828 | -
r_1194: L-glutamate transport | L-glutamate [cytoplasm] → L-glutamate [mitochondrion] | several | - | Hanpo2_8492 | 14622413
r_1196: L-glutamate transport | H+ [extracellular] + L-glutamate [extracellular] ⇌ H+ [cytoplasm] + L-glutamate [cytoplasm] | several | - | Hanpo2_13497 or Hanpo2_15509 or Hanpo2_15786 or Hanpo2_15788 or Hanpo2_15856 or Hanpo2_16486 or Hanpo2_17139 or Hanpo2_17140 or Hanpo2_17159 or Hanpo2_17305 or Hanpo2_52178 or Hanpo2_81921 or Hanpo2_98828 | -
r_4212: D-ribulose 5-phosphate,D-glyceraldehyde 3-phosphate pyridoxal 5-phosphate-lyase | D-ribulose 5-phosphate + glyceraldehyde 3-phosphate + L-glutamine ⇌ H+ + 3 H2O + L-glutamate + phosphate + pyridoxal 5'-phosphate | cytoplasm | 4.3.3.6, 3.5.1.2 | Hanpo2_16198 | -
r_1254: pyruvate transport | H+ [extracellular] + pyruvate [extracellular] ⇌ H+ [cytoplasm] + pyruvate [cytoplasm] | several | - | Hanpo2_16373 | -
r_4184: 4-hydroxy-4-methyl-2-oxoglutarate pyruvate-lyase (pyruvate-forming) | 4-hydroxy-4-methyl-2-oxoglutarate ⇌ 2 pyruvate | cytoplasm | 4.1.3.17, 4.1.1.3 | Hanpo2_17376 | -
r_4248: D-serine ammonia-lyase | D-Serine ⇌ ammonium + pyruvate | cytoplasm | 4.3.1.18 | Hanpo2_101939 | -
r_4260: Deaminated glutathione amidase (dGSH amidase) (EC 3.5.1.-) (Nitrilase homolog 1) | H2O + N-(4-oxoglutarate)-L-cysteinylglycine ⇌ 2-oxoglutarate + L-cysteinylglycine | cytoplasm | 3.5.1.- | Hanpo2_96493 | -
r_4336: Monoamide of a dicarboxylic acid amidohydrolase | H2O + 2-Oxoglutaramate ⇌ 2-oxoglutarate + ammonium | cytoplasm | 3.5.1.3 | Hanpo2_75262 or Hanpo2_96493 | -
r_4261: Deaminated glutathione amidase (dGSH amidase) (EC 3.5.1.-) (Nitrilase homolog 1) | H2O + N-(4-oxoglutarate)-L-cysteinylglycine ⇌ 2-oxoglutarate + L-cysteinylglycine | mitochondrion | 3.5.1.- | Hanpo2_96493 | -
r_1214: L-methionine transport | H+ [extracellular] + L-methionine [extracellular] ⇌ H+ [cytoplasm] + L-methionine [cytoplasm] | several | - | Hanpo2_13497 or Hanpo2_15509 or Hanpo2_15786 or Hanpo2_15788 or Hanpo2_16486 or Hanpo2_17305 or Hanpo2_52178 or Hanpo2_90798 | -
r_4186: L-methionine:thioredoxin-disulfide S-oxidoreductase | H2O + L-methionine + TRX1 disulphide ⇌ TRX1 + L-methionine (S)-S-oxide | cytoplasm | 1.8.4.11 | Hanpo2_98743 | -
r_0550: hydrogen peroxide reductase (thioredoxin) | hydrogen peroxide + TRX1 → 2 H2O + TRX1 disulphide | cytoplasm | 1.11.1.15 | (Hanpo2_16862 and OLD_sce_YGR209C) or (Hanpo2_16862 and OLD_sce_YLR043C) | 15210711
r_4202: L-methionine:oxidized-thioredoxin S-oxidoreductase | H2O + L-methionine + TRX1 disulphide ⇌ TRX1 + L-Methionine S-oxide | cytoplasm | 1.8.4.14 | Hanpo2_22686 | -
r_1183: L-alanine transport | H+ [extracellular] + L-alanine [extracellular] ⇌ H+ [cytoplasm] + L-alanine [cytoplasm] | several | - | Hanpo2_13497 or Hanpo2_15509 or Hanpo2_15786 or Hanpo2_15788 or Hanpo2_15856 or Hanpo2_16486 or Hanpo2_16672 or Hanpo2_17159 or Hanpo2_17305 or Hanpo2_52178 or Hanpo2_81921 or Hanpo2_98828 | 7495881, 9489675
r_1184: L-arganine transport | H+ [extracellular] + L-arginine [extracellular] ⇌ H+ [cytoplasm] + L-arginine [cytoplasm] | several | - | Hanpo2_103795 or Hanpo2_13497 or Hanpo2_15509 or Hanpo2_15786 or Hanpo2_15788 or Hanpo2_15856 or Hanpo2_16486 or Hanpo2_17305 or Hanpo2_52178 or Hanpo2_78328 or Hanpo2_81921 | -
r_1185: L-arganine transport | H+ [vacuole] + L-arginine [cytoplasm] → H+ [cytoplasm] + L-arginine [vacuole] | several | - | Hanpo2_25163 or Hanpo2_38735 | 15572352
r_4161: Probable vacuolar amino acid transporter YPQ3 (PQ-loop repeat-containing protein 3) (Protein RTC2) (Restriction of telomere capping protein 2) | L-arginine [vacuole] ⇌ L-arginine [cytoplasm] | several | - | Hanpo2_38735 or Hanpo2_77383 | -
r_1186: L-asparagine transport | H+ [extracellular] + L-asparagine [extracellular] ⇌ H+ [cytoplasm] + L-asparagine [cytoplasm] | several | - | Hanpo2_13497 or Hanpo2_15509 or Hanpo2_15786 or Hanpo2_15788 or Hanpo2_15856 or Hanpo2_16486 or Hanpo2_17159 or Hanpo2_17305 or Hanpo2_52178 or Hanpo2_81921 or Hanpo2_98828 | 8660458
r_1187: L-asparagine transport | H+ [vacuole] + L-asparagine [cytoplasm] → H+ [cytoplasm] + L-asparagine [vacuole] | several | - | Hanpo2_95786 or Hanpo2_97268 | 11274162
r_1189: L-aspartate transport | H+ [vacuole] + L-aspartate [vacuole] → H+ [cytoplasm] + L-aspartate [cytoplasm] | several | - | Hanpo2_91744 | 11274162
r_1193: L-cystine transport | H+ [vacuole] + L-cystine [vacuole] → H+ [cytoplasm] + L-cystine [cytoplasm] | several | - | Hanpo2_43645 | -
r_1195: L-glutamate transport | H+ [vacuole] + L-glutamate [vacuole] → H+ [cytoplasm] + L-glutamate [cytoplasm] | several | - | Hanpo2_91744 | 11274162
r_1199: L-glutamine transport | H+ [extracellular] + L-glutamine [extracellular] ⇌ H+ [cytoplasm] + L-glutamine [cytoplasm] | several | - | Hanpo2_13497 or Hanpo2_15509 or Hanpo2_15786 or Hanpo2_15788 or Hanpo2_15856 or Hanpo2_16486 or Hanpo2_17159 or Hanpo2_17305 or Hanpo2_52178 or Hanpo2_81921 or Hanpo2_98828 | -
r_0475: glutaminase | H2O + L-glutamine → ammonium + L-glutamate | cytoplasm | - | Hanpo2_16197 | 3309138
r_1197: L-glutamine transport | H+ [vacuole] + L-glutamine [cytoplasm] → H+ [cytoplasm] + L-glutamine [vacuole] | several | - | Hanpo2_95786 or Hanpo2_97268 | 11274162
r_1201: L-histidine transport | H+ [extracellular] + L-histidine [extracellular] ⇌ H+ [cytoplasm] + L-histidine [cytoplasm] | several | - | Hanpo2_13497 or Hanpo2_15509 or Hanpo2_15786 or Hanpo2_15788 or Hanpo2_16486 or Hanpo2_17305 or Hanpo2_52178 | -
r_0541: hnRNP arginine N-methyltransferase | L-histidine + S-adenosyl-L-methionine → H+ + N(pros)-methyl-L-histidine + S-adenosyl-L-homocysteine | cytoplasm | 2.1.1.- | Hanpo2_16434 | 8647869
r_1200: L-histidine transport, vacuolar | H+ [vacuole] + L-histidine [cytoplasm] → H+ [cytoplasm] + L-histidine [vacuole] | several | - | Hanpo2_16471 or Hanpo2_25163 or Hanpo2_38735 | 15572352
r_4162: Probable vacuolar amino acid transporter YPQ3 (PQ-loop repeat-containing protein 3) (Protein RTC2) (Restriction of telomere capping protein 2) | L-histidine [vacuole] ⇌ L-histidine [cytoplasm] | several | - | Hanpo2_38735 or Hanpo2_77383 | -
r_1205: L-isoleucine transport | H+ [extracellular] + L-isoleucine [extracellular] ⇌ H+ [cytoplasm] + L-isoleucine [cytoplasm] | several | - | Hanpo2_13497 or Hanpo2_15509 or Hanpo2_15786 or Hanpo2_15788 or Hanpo2_16486 or Hanpo2_17305 or Hanpo2_52178 | -
r_1203: L-isoleucine transport | H+ [vacuole] + L-isoleucine [cytoplasm] → H+ [cytoplasm] + L-isoleucine [vacuole] | several | - | Hanpo2_95786 or Hanpo2_97268 | 11274162
r_1207: L-lactate transport | (S)-lactate [extracellular] + H+ [extracellular] → (S)-lactate [cytoplasm] + H+ [cytoplasm] | several | - | Hanpo2_16373 | 10198029
r_1211: L-leucine transport | H+ [extracellular] + L-leucine [extracellular] ⇌ H+ [cytoplasm] + L-leucine [cytoplasm] | several | - | Hanpo2_13497 or Hanpo2_15509 or Hanpo2_15786 or Hanpo2_15788 or Hanpo2_16486 or Hanpo2_17305 or Hanpo2_52178 | -
r_1209: L-leucine transport, vacuoluar | H+ [vacuole] + L-leucine [cytoplasm] → H+ [cytoplasm] + L-leucine [vacuole] | several | - | Hanpo2_95786 or Hanpo2_97268 | 11274162
r_4204: Vacuolar aminopeptidase 1 (EC 3.4.11.22) (Aminopeptidase yscI) (Leucine aminopeptidase IV) (LAPIV) (Lysosomal aminopeptidase III) (Polypeptidase) (Vacuolar aminopeptidase I) | H2O + Ala-Leu ⇌ L-leucine + L-alanine | vacuole | 3.4.11.22 | Hanpo2_100852 | -
r_4156: Methionine aminopeptidase 2 (MAP 2) (MetAP 2) (EC 3.4.11.18) (Peptidase M) | H2O + Met-Ala ⇌ L-methionine + L-alanine | vacuole | 3.4.11.18 | Hanpo2_17048 or Hanpo2_74482 | -
r_4203: Vacuolar aminopeptidase 1 (EC 3.4.11.22) (Aminopeptidase yscI) (Leucine aminopeptidase IV) (LAPIV) (Lysosomal aminopeptidase III) (Polypeptidase) (Vacuolar aminopeptidase I) | H2O + Ala-Gly ⇌ L-alanine + L-glycine | vacuole | 3.4.11.22 | Hanpo2_100852 | -
r_1213: L-lysine transport | H+ [extracellular] + L-lysine [extracellular] ⇌ H+ [cytoplasm] + L-lysine [cytoplasm] | several | - | Hanpo2_13497 or Hanpo2_15509 or Hanpo2_15786 or Hanpo2_15788 or Hanpo2_15856 or Hanpo2_16486 or Hanpo2_17305 or Hanpo2_52178 or Hanpo2_78328 or Hanpo2_81921 or Hanpo2_98828 | -
r_1212: L-lysine transport | H+ [vacuole] + L-lysine [cytoplasm] → H+ [cytoplasm] + L-lysine [vacuole] | several | - | Hanpo2_16471 or Hanpo2_25163 or Hanpo2_38735 | 15572352
r_4163: Probable vacuolar amino acid transporter YPQ3 (PQ-loop repeat-containing protein 3) (Protein RTC2) (Restriction of telomere capping protein 2) | L-lysine [vacuole] ⇌ L-lysine [cytoplasm] | several | - | Hanpo2_38735 or Hanpo2_77383 | -
r_1215: L-phenylalanine transport | H+ [extracellular] + L-phenylalanine [extracellular] ⇌ H+ [cytoplasm] + L-phenylalanine [cytoplasm] | several | - | Hanpo2_13497 or Hanpo2_15509 or Hanpo2_15786 or Hanpo2_15788 or Hanpo2_16486 or Hanpo2_17305 or Hanpo2_52178 or Hanpo2_81921 | -
r_1216: L-proline transport | H+ [extracellular] + L-proline [extracellular] ⇌ H+ [cytoplasm] + L-proline [cytoplasm] | several | - | Hanpo2_13497 or Hanpo2_15509 or Hanpo2_15786 or Hanpo2_15788 or Hanpo2_15856 or Hanpo2_16486 or Hanpo2_16672 or Hanpo2_17305 or Hanpo2_52178 or Hanpo2_81921 | -
r_1217: L-serine transport | H+ [extracellular] + L-serine [extracellular] ⇌ H+ [cytoplasm] + L-serine [cytoplasm] | several | - | Hanpo2_13497 or Hanpo2_15509 or Hanpo2_15786 or Hanpo2_15788 or Hanpo2_15856 or Hanpo2_16090 or Hanpo2_16486 or Hanpo2_17139 or Hanpo2_17140 or Hanpo2_17159 or Hanpo2_17305 or Hanpo2_52178 or Hanpo2_81921 or Hanpo2_98828 | -
r_0992: serine O-acetyltransferase | acetyl-CoA + L-serine → CoA + O-acetyl-L-serine | cytoplasm | - | (Hanpo2_101456 and OLD_sce_YGR147C and Hanpo2_100888) or (Hanpo2_101456 and OLD_sce_YGR147C) or (OLD_rhto_RHTO_01443 and OLD_rhto_RHTO_06233) | 8335636
r_3545: L-serine transport, cytoplasm-ER membrane | L-serine [cytoplasm] ⇌ L-serine [endoplasmic reticulum membrane] | several | - | - | -
t_0371: PS synthase (1-16:0, 2-18:1), endoplasmic reticulum membrane | CDP-diacylglycerol (1-16:0, 2-18:1) + L-serine → H+ + CMP + phosphatidyl-L-serine (1-16:0, 2-18:1) | endoplasmic reticulum membrane | - | Hanpo2_45710 | -
r_3769: phosphatidyl-L-serine (1-16:0, 2-18:1) transport, ER membrane-mitochondrial membrane | phosphatidyl-L-serine (1-16:0, 2-18:1) [endoplasmic reticulum membrane] ⇌ phosphatidyl-L-serine (1-16:0, 2-18:1) [mitochondrial membrane] | several | - | - | -
r_2468: PS decarboxylase (1-16:0, 2-18:1), mitochondrial membrane | H+ + phosphatidyl-L-serine (1-16:0, 2-18:1) → CO2 + phosphatidylethanolamine (1-16:0, 2-18:1) | mitochondrial membrane | - | Hanpo2_15833 | -
t_0599: phosphatidylethanolamine (1-16:0, 2-18:1) transport, ER membrane-mitochondrial membrane | phosphatidylethanolamine (1-16:0, 2-18:1) [endoplasmic reticulum membrane] ⇌ phosphatidylethanolamine (1-16:0, 2-18:1) [mitochondrial membrane] | several | - | - | -
r_3849: phosphatidyl-L-serine (1-16:0, 2-18:1) transport, ER membrane-vacuolar membrane | phosphatidyl-L-serine (1-16:0, 2-18:1) [endoplasmic reticulum membrane] ⇌ phosphatidyl-L-serine (1-16:0, 2-18:1) [vacuolar membrane] | several | - | - | -
r_2484: PS decarboxylase (1-16:0, 2-18:1), vacuolar membrane | H+ + phosphatidyl-L-serine (1-16:0, 2-18:1) → CO2 + phosphatidylethanolamine (1-16:0, 2-18:1) | vacuolar membrane | - | Hanpo2_80959 | -
t_0605: phosphatidylethanolamine (1-16:0, 2-18:1) transport, ER membrane-vacuolar membrane | phosphatidylethanolamine (1-16:0, 2-18:1) [endoplasmic reticulum membrane] ⇌ phosphatidylethanolamine (1-16:0, 2-18:1) [vacuolar membrane] | several | - | - | -
r_3897: phosphatidyl-L-serine (1-16:0, 2-18:1) transport, ER membrane-cell envelope | phosphatidyl-L-serine (1-16:0, 2-18:1) [endoplasmic reticulum membrane] ⇌ phosphatidyl-L-serine (1-16:0, 2-18:1) [cell envelope] | several | - | - | -
r_3062: PS phospholipase B (1-16:0, 2-18:1), cell envelope | H2O + phosphatidyl-L-serine (1-16:0, 2-18:1) → H+ + oleate + 1-acylglycerophosphoserine (16:0) | cell envelope | - | Hanpo2_15456 | -
r_3066: LPS phospholipase B (16:0), cell envelope | H2O + 1-acylglycerophosphoserine (16:0) → H+ + palmitate + sn-glycero-3-phosphoserine | cell envelope | - | Hanpo2_15456 | -
t_0644: phosphatidyl-L-serine (1-16:0, 2-18:1) [endoplasmic reticulum membrane] SLIME rxn | phosphatidyl-L-serine (1-16:0, 2-18:1) [endoplasmic reticulum membrane] → 0.762 phosphatidyl-L-serine backbone [endoplasmic reticulum membrane] + 0.25642 C16:0 chain [cytoplasm] + 0.28246 C18:1 chain [cytoplasm] | several | - | - | -
t_0372: PS synthase (1-16:0, 2-18:2), endoplasmic reticulum membrane | CDP-diacylglycerol (1-16:0, 2-18:2) + L-serine → phosphatidyl-L-serine (1-16:0, 2-18:2) + H+ + CMP | endoplasmic reticulum membrane | - | Hanpo2_45710 | -
t_0612: phosphatidyl-L-serine (1-16:0, 2-18:2) transport, ER membrane-cell envelope | phosphatidyl-L-serine (1-16:0, 2-18:2) [endoplasmic reticulum membrane] ⇌ phosphatidyl-L-serine (1-16:0, 2-18:2) [cell envelope] | several | - | - | -
t_0366: PS phospholipase B (1-16:0, 2-18:2), cell envelope | phosphatidyl-L-serine (1-16:0, 2-18:2) + H2O → linoleate + H+ + 1-acylglycerophosphoserine (16:0) | cell envelope | - | Hanpo2_15456 | -
t_0618: phosphatidyl-L-serine (1-16:0, 2-18:2) transport, ER membrane-mitochondrial membrane | phosphatidyl-L-serine (1-16:0, 2-18:2) [endoplasmic reticulum membrane] ⇌ phosphatidyl-L-serine (1-16:0, 2-18:2) [mitochondrial membrane] | several | - | - | -
t_0354: PS decarboxylase (1-16:0, 2-18:2), mitochondrial membrane | phosphatidyl-L-serine (1-16:0, 2-18:2) + H+ → phosphatidylethanolamine (1-16:0, 2-18:2) + CO2 | mitochondrial membrane | - | Hanpo2_15833 | -
t_0600: phosphatidylethanolamine (1-16:0, 2-18:2) transport, ER membrane-mitochondrial membrane | phosphatidylethanolamine (1-16:0, 2-18:2) [endoplasmic reticulum membrane] ⇌ phosphatidylethanolamine (1-16:0, 2-18:2) [mitochondrial membrane] | several | - | - | -
t_0624: phosphatidyl-L-serine (1-16:0, 2-18:2) transport, ER membrane-vacuolar membrane | phosphatidyl-L-serine (1-16:0, 2-18:2) [endoplasmic reticulum membrane] ⇌ phosphatidyl-L-serine (1-16:0, 2-18:2) [vacuolar membrane] | several | - | - | -
t_0360: PS decarboxylase (1-16:0, 2-18:2), vacuolar membrane | phosphatidyl-L-serine (1-16:0, 2-18:2) + H+ → phosphatidylethanolamine (1-16:0, 2-18:2) + CO2 | vacuolar membrane | - | Hanpo2_80959 | -
t_0606: phosphatidylethanolamine (1-16:0, 2-18:2) transport, ER membrane-vacuolar membrane | phosphatidylethanolamine (1-16:0, 2-18:2) [endoplasmic reticulum membrane] ⇌ phosphatidylethanolamine (1-16:0, 2-18:2) [vacuolar membrane] | several | - | - | -
t_0645: phosphatidyl-L-serine (1-16:0, 2-18:2) [endoplasmic reticulum membrane] SLIME rxn | phosphatidyl-L-serine (1-16:0, 2-18:2) [endoplasmic reticulum membrane] → 0.28044 C18:2 chain [cytoplasm] + 0.75998 phosphatidyl-L-serine backbone [endoplasmic reticulum membrane] + 0.25642 C16:0 chain [cytoplasm] | several | - | - | -